Pathway figure: Model showing contribution of CXCR6-CXCL16 axis in overcoming the effect of DTX:
Paper: Prostate cancer cells hyper-activate CXCR6 signaling by cleaving CXCL16 to overcome effect of docetaxel. Neeraj Kapur, et al. Cancer Lett. ;454:1-13. PMC7748218, F6
Candidate Homo sapiens genes, from OCR of the figure and alias matching: CXCL16, CXCR6, ADAM10, GSK3B, CTNNB1, BAD, STAT3, TGFB1, EGF, IMPACT
Candidate Mus musculus genes, from OCR of the figure and alias matching: Cxcl16, Cxcr6, Adam10, Gsk3b, Ctnnb1, Bad, Hif1a, Stat3, Fos, Tgfb1, Egf, Myc, Impact

Caption: In response to DTX, prostate cancer cells up-regulate CXCR6, CXCL16 and ADAM-10, which also promotes CXCL16 cleavage. These changes together hyper-activate CXCR6-CXCL16 axis. TNFα, which could be regulated by ADAM-10 and CXCL16, leads to NF-κB activation by TRAFs (TNF-receptor associated factors) and NIK (NF-κB-inducing kinase). NIK also activates IKKα and Erk1/2. Activation of IKK complex leads to phosphorylation of IκB and enhances its proteasomal degradation. Free NF-κB subunits are then phosphorylated and translocate to the nucleus where they form homo- or heterodimers and increase cxcr6, cxcl16, and adam-10. Hyper-activated CXCR6-CXCL16 signaling a) supports epithelial to mesenchymal transition via Wnt/βcatenin pathway by affecting GSK3β activation and β-catenin stability and b) decreases apoptosis and enhances proliferation by affecting ERK1/2 activation, processing and trans-activation of NFκB resulting in over-expression of survivin as well as other anti-apoptotic and pro-survival molecules in concert with Stat3.
